Transport, nuclear in Homo sapiens
Subsystem of Recon3D, a genome-scale metabolic model of Homo sapiens. It holds 71 reactions and 4 genes.

1. Acetylcholin transport, nuclear trhough pores (ACHtn)
   Acetylcholine [nucleus] <=> Acetylcholine [cytosol]

2. N-acetylneuraminate nuclear import (ACNAMtn)
   N-Acetylneuraminate [cytosol] => N-Acetylneuraminate [nucleus]

3. ATP diffusion in nucleus (ATPtn)
   ATP [cytosol] <=> ATP [nucleus]

4. Choline transport, nuclear through pores (CHOLtn)
   Choline [cytosol] <=> Choline [nucleus]

5. CMP-Sia nuclear export (CMPACNAtn)
   CMP-N-acetylneuraminate [nucleus] => CMP-N-acetylneuraminate [cytosol]

6. CTP diffusion in nucleus (CTPtn)
   CTP [cytosol] <=> CTP [nucleus]

7. DATP diffusion in nucleus (DATPtn)
   DATP [cytosol] <=> DATP [nucleus]

8. DCTP diffusion in nucleus (DCTPtn)
   DCTP [cytosol] <=> DCTP [nucleus]

9. DITP nuclear transport (DITPtn)
   DITP(4-) [cytosol] <=> DITP(4-) [nucleus]

10. DNAD transport, nuclear trhough pore (DNADtn)
   Deamino-NAD+ [cytosol] <=> Deamino-NAD+ [nucleus]

11. DTDP nuclear transport (DTDPtn)
   DTDP [cytosol] <=> DTDP [nucleus]

12. DUDP nuclear transport (DUDPtn)
   DUDP [cytosol] <=> DUDP [nucleus]

13. GMP nuclear transport (GMPtn)
   GMP [cytosol] <=> GMP [nucleus]

14. IDP nuclear transport (IDPtn)
   IDP [cytosol] <=> IDP [nucleus]

15. ITP nuclear transport (ITPtn)
   ITP [cytosol] <=> ITP [nucleus]

16. L-lysine transport, nuclear (LYStn)
   L-Lysine [cytosol] <=> L-Lysine [nucleus]

17. Inositol 1-phosphate nuclear transport (diffusion) (MI1P_Dtn)
   1D-myo-Inositol 1-phosphate [cytosol] <=> 1D-myo-Inositol 1-phosphate [nucleus]

18. NAD transport  nuclear through pores (NADtn)
   NAD+ [nucleus] <=> NAD+ [cytosol]

19. Ammonia nuclear transport (NH4tn)
   Ammonium [cytosol] <=> Ammonium [nucleus]

20. NICRNT transport, nuclear trhough pore (NICRNTtn)
   Nicotinate D-ribonucleotide [cytosol] <=> Nicotinate D-ribonucleotide [nucleus]

21. Superoxide anion transport via diffusion (nucleus) (O2Stn)
   Superoxide anion [cytosol] <=> Superoxide anion [nucleus]

22. O2 transport (diffusion), nucleus (O2tn)
   O2 [cytosol] <=> O2 [nucleus]

23. Phosphatidylinositol nuclear transport (diffusion) (PAIL_HStn)
   Phosphatidylinositol (homo sapiens) [cytosol] <=> Phosphatidylinositol (homo sapiens) [nucleus]

24. Phosphatidylinositol 4,5-bisphosphate nuclear transport (diffusion) (PAIL45P_HStn)
   Phosphatidylinositol 4,5-bisphosphate (Homo sapiens) [cytosol] <=> Phosphatidylinositol 4,5-bisphosphate (Homo sapiens) [nucleus]

25. Phosphate transport, nuclear (PItn)
   Phosphate [nucleus] <=> Phosphate [cytosol]

26. 5-diphosphatidylinositol pentakisphosphate nuclear transport (diffusion) (PPMI12346Ptn)
   5 Diphosphoinositol pentakisphosphate [cytosol] <=> 5 Diphosphoinositol pentakisphosphate [nucleus]

27. 13-cis-retinoic acid transport, nuclear (RAtn3)
   13-cis-retinoate [cytosol] <=> 13-cis-retinoate [nucleus]

28. Uridine  transport in nucleus (Uritn)
   Uridine [cytosol] <=> Uridine [nucleus]

29. UTP diffusion in nucleus (UTPtn)
   UTP [cytosol] <=> UTP [nucleus]

30. Transport of GABA (4ABUTtcn)
   4-Aminobutanoate [cytosol] => 4-Aminobutanoate [nucleus]

31. UDPgalactose Transport (Nuclear) (UDPGALt2n)
   UDPgalactose [cytosol] => UDPgalactose [nucleus]

32. Phosphatidylcholine Scramblase (PCHOL_HStn)
   Phosphatidylcholine (homo sapiens) [cytosol] <=> Phosphatidylcholine (homo sapiens) [nucleus]

33. Choline Phosphate Intracellular Transport (CHOLPtn)
   Choline phosphate [cytosol] <=> Choline phosphate [nucleus]

34. Sphingosine Intracellular Transport (SPHINGStn)
   Sphingosine cytosol [cytosol] <=> Sphingosine cytosol [nucleus]

35. Transport of Gd1A (GDA1tn)
   GD1a (homo sapiens) [cytosol] <=> Gda1 Hs [nucleus]

36. Galactocerebroside Intracellular Transport (GALSIDEtn)
   Galactocerebroside (homo sapiens) [cytosol] <=> Galactocerebroside (homo sapiens) [nucleus]

37. Ceramide Transport Protei (CERT1tn)
   Ceramide (homo sapiens) [cytosol] <=> Ceramide (homo sapiens) [nucleus]

38. Transport of Gd1A (GD1Atn)
   GD1a (homo sapiens) [cytosol] => GD1a (homo sapiens) [nucleus]

39. HMR 0984 (HMR_0984)
   Arachidonic acid [cytosol] <=> Arachidonic acid [nucleus]

40. HMR 1095 (HMR_1095)
   H+ [cytosol] <=> H+ [nucleus]

41. AMP transport via diffusion  cytosol to nucleus (AMPtn)
   AMP [nucleus] <=> AMP [cytosol]

42. HMR 8476 (HMR_8476)
   Deoxycytidine [cytosol] <=> Deoxycytidine [nucleus]
   Genes: SLC29A1 or SLC29A2

43. 35cGMP nuclear transport (35CGMPtn)
   3',5'-Cyclic GMP [cytosol] <=> 3',5'-Cyclic GMP [nucleus]

44. Acetyl CoA transport  nuclear (ACCOAtn)
   Acetyl-CoA [cytosol] <=> Acetyl-CoA [nucleus]

45. Biocytin transport, nuclear (BIOCYTtn)
   Biocyt c [cytosol] <=> Biocyt c [nucleus]

46. Biotin transport, nuclear (BTNtn)
   Biotin [cytosol] <=> Biotin [nucleus]

47. Coenzyme A transport  nuclear (COAtn)
   CoA [cytosol] <=> CoA [nucleus]

48. Cytidine  transport in nucleus (CYTDtn)
   Cytidine [cytosol] <=> Cytidine [nucleus]

49. DGTP diffusion in nucleus (DGTPtn)
   DGTP [cytosol] <=> DGTP [nucleus]

50. DIDP nuclear transport (DIDPtn)
   DIDP; 2'-deoxyinosine-5'-diphosphate(3-) [cytosol] <=> DIDP; 2'-deoxyinosine-5'-diphosphate(3-) [nucleus]

51. DTTP diffusion in nucleus (DTTPtn)
   DTTP [cytosol] <=> DTTP [nucleus]

52. DUMP nuclear transport (DUMPtn)
   DUMP [cytosol] <=> DUMP [nucleus]

53. Deoxyuridine  transport in nucleus (DURItn)
   Deoxyuridine [cytosol] <=> Deoxyuridine [nucleus]

54. Tanslocation of 1-alpha,25-Dihydroxyvitamin D3 to nucleus (1a25DHVITD3TRn)
   1-alpha,25-Dihydroxyvitamin D3 [cytosol] => 1-alpha,25-Dihydroxyvitamin D3 [nucleus]

55. Sphinganine Intracellular Transport (SPHGNtn)
   Sphinganine [cytosol] <=> Sphinganine [nucleus]

56. Prostaglandin-Endoperoxide Synthase (HMR_2585)
   H+ + NADPH + O2 + Timnodonic acid C20:5, n-3 => 18R-HEPE + H2O + NADP+  (cytosol)
   Genes: PTGS2 or PTGS1

57. HMR 6617 (HMR_6617)
   Reduced thioredoxin [cytosol] <=> Reduced thioredoxin [nucleus]

58. HMR 6619 (HMR_6619)
   Oxidized thioredoxin [cytosol] <=> Oxidized thioredoxin [nucleus]

59. Hydrogen peroxide nuclear transport (H2O2tn)
   Hydrogen peroxide [cytosol] <=> Hydrogen peroxide [nucleus]

60. H2O transport  nuclear (H2Otn)
   H2O [nucleus] <=> H2O [cytosol]

61. 4-hydroxyretinoic acid transport, Nuclear (HRETNtn)
   4 hydroxy retinoic acid [cytosol] <=> 4 hydroxy retinoic acid [nucleus]

62. Inositol 1,4-bisphosphate nuclear transport (diffusion) (MI14Ptn)
   1D-myo-Inositol 1,4-bisphosphate [cytosol] <=> 1D-myo-Inositol 1,4-bisphosphate [nucleus]

63. Inositol hexakisphosphate nuclear transport  diffusion (MINOHPtn)
   Myo-Inositol hexakisphosphate [cytosol] <=> Myo-Inositol hexakisphosphate [nucleus]

64. NMN transport, nuclear trhough pore (NMNtn)
   NMN [cytosol] <=> NMN [nucleus]

65. 4-oxo-retinoic acid transport, Nuclear (ORETNtn)
   4-oxo-retonoic acid [cytosol] <=> 4-oxo-retonoic acid [nucleus]

66. 13-cis-4-oxo-retinoic acid transport, Nuclear (ORETNtn2)
   13-cis-oxo-retinoic acid [cytosol] <=> 13-cis-oxo-retinoic acid [nucleus]

67. Phosphatidate transport, nuclear (PA_HStn)
   Phosphatidic acid (homo sapiens) [cytosol] <=> Phosphatidic acid (homo sapiens) [nucleus]

68. Phosphatidylinositol 4-phosphate nuclear transport (diffusion) (PAIL4P_HStn)
   1-Phosphatidyl-1D-myo-inositol 4-phosphate (Homo sapiens) [cytosol] <=> 1-Phosphatidyl-1D-myo-inositol 4-phosphate (Homo sapiens) [nucleus]

69. Retinoate transport, nuclear (RAtn)
   Retinoate [cytosol] <=> Retinoate [nucleus]

70. Transport reaction (r1459)
   Diphosphate [cytosol] <=> Diphosphate [nucleus]

71. HMR 9674 (HMR_9674)
   Diacylglycerol (homo sapiens) [nucleus] => Diacylglycerol (homo sapiens) [cytosol]